EC 1.17.4.5: vitamin-K-epoxide reductase (warfarin-insensitive) (BRENDA)
Reaction: 3-hydroxy-2-methyl-3-phytyl-2,3-dihydro-1,4-naphthoquinone + oxidized dithiothreitol = 2,3-epoxy-2-methyl-3-phytyl-2,3-dihydro-1,4-naphthoquinone + 1,4-dithiothreitol
Class: Oxidoreductases > Acting on CH or CH2 groups > With a disulfide as acceptor
Synonyms: non-VKOR, reductase, vitamin K epoxide (warfarin-insensitive), vitamin K 2,3 epoxide reductase, vitamin K epoxide reductase, vitamin K epoxide reductase (warfarin-insensitive), vitamin K epoxide reductase-like1, vitamin KO reductase, VKOR, VKOR-like1, VKORC1L1, VKORL1
KEGG pathways: Biosynthesis of secondary metabolites; Ubiquinone and other terpenoid-quinone biosynthesis

Mukharji, I.; Silverman, R.B. Purification of a vitamin K epoxide reductase that catalyzes conversion of vitamin K 2,3-epoxide to 3-hydroxy-2-methyl-3-phytyl-2,3-dihydronaphthoquinone (1985), Proc. Natl. Acad. Sci. USA, 82, 2713-2717.
Organisms: Bos taurus
Natural substrates and products: 2,3-epoxy-2,3-dihydro-2-methyl-3-phytyl-1,4-naphthoquinone + 1,4-dithiothreitol -> 2-hydroxy-2-methyl-3-phytyl-2,3-dihydronaphthoquinone + oxidized dithiothreitol
Substrates and products: 2,3-epoxy-2,3-dihydro-2-methyl-3-phytyl-1,4-naphthoquinone + 1,4-dithiothreitol -> 3-hydroxy-2-methyl-3-phytyl-2,3-dihydronaphthoquinone + oxidized dithiothreitol (i.e. vitamin K 2,3-epoxide; product: i.e. 3-hydroxy-2,3-dihydro-vitamin K)
Cofactors: 2-mercaptoethanol, reduced GSH, 1,2-ethanediol, or reduced lipoic acid are ineffective as cofactors
Activators (+): 3-[(3-cholamidopropyl)-dimethyl-ammonio]1-propane sulfonate (CHAPS, activation); dithiothreitol (non-physiological cofactor)
Inhibitors (-): glycerol (concentrations up to 30% v/v inhibit enzyme activity up to 88%); not inhibited by warfarin
Specific activity: 0.235 µmol/min/mg
Localisation: microsome
Source tissue: liver
Subunits: dimer (2 * 12400, SDS-PAGE)
Molecular weight: 12400 Da (2 * 12400, SDS-PAGE); 25000 Da (gel filtration)
Temperature optimum: 25 °C
Stability: high ionic strength inactivates during purification
Storage: -70°C, microsomal preparation, stable for months

Hodroge, A.; Longin-Sauvageon, C.; Fourel, I.; Benoit, E.; Lattard, V. Biochemical characterization of spontaneous mutants of rat VKORC1 involved in the resistance to antivitamin K anticoagulants (2011), Arch. Biochem. Biophys., 515, 14-20.
Organisms: Rattus norvegicus
Natural substrates and products: 2-methyl-3-phytyl-1,4-naphthoquinone + oxidized dithiothreitol + H2O -> 2,3-epoxy-2,3-dihydro-2-methyl-3-phytyl-1,4-naphthoquinone + 1,4-dithiothreitol
Substrates and products: 2-methyl-3-phytyl-1,4-naphthoquinone + oxidized dithiothreitol + H2O -> 2,3-epoxy-2,3-dihydro-2-methyl-3-phytyl-1,4-naphthoquinone + 1,4-dithiothreitol
Inhibitors (-): brodifacoum; bromadiolone; chlorophacinone; Difenacoum; difethialone; VKORC1 mutant Y137F is resistant against inhibition by warfarin, but not against inhibition by other antocoagulants, overview
Localisation: membrane; microsome
Source tissue: liver
Temperature optimum: 37 assay at
Cloning: expression of thec-myc-tagged enzyme mutant Y137F in Pichia pastoris membranes
Organism: gene Vkorc1, VKORC1 mutant Y137F
pH Optimum: 7.4 assay at
IC50 (mM): 0.00005 mutant Y137F, pH 7.4, 37°C Rattus norvegicus difethialone 0.00007 mutant Y137F, pH 7.4, 37°C Rattus norvegicus brodifacoum 0.0001 mutant Y137F, pH 7.4, 37°C Rattus norvegicus Difenacoum 0.00061 mutant Y137F, pH 7.4, 37°C Rattus norvegicus bromadiolone 0.0016 mutant Y137F, pH 7.4, 37°C Rattus norvegicus chlorophacinone

Van Horn, W.D. Structural and functional insights into human vitamin K epoxide reductase and vitamin K epoxide reductase-like1 (2013), Crit. Rev. Biochem. Mol. Biol., 48, 357-372.
Organisms: Homo sapiens
Protein: VKORC1L1 (Q8N0U8)
Natural substrates and products: 2-methyl-3-phytyl-1,4-naphthoquinone + oxidized dithiothreitol + H2O -> 2,3-epoxy-2,3-dihydro-2-methyl-3-phytyl-1,4-naphthoquinone + 1,4-dithiothreitol; the enzyme, driven by the reducing agent DTT, reduces both vitamin K 2,3-epoxide and vitamin K to the activated hydroquinone form
Inhibitors (-): non-VKOR, warfarin-sensitive enzyme, while hVKORL is mainly insensitive to inhibition by warfarin, but about 30% of hVKORL1 is inhibited by 0.005 mM warfarin, VKORL1 is warfarin sensitive, but not affect warfarin dosage requirements
Function: evolution (VKORL1, EC 1.1.4.2, is more highly conserved among vertebrates than its evolutionary relative VKOR, EC 1.1.4.1. The human paralogous proteins are 42-60% identical); metabolism (vitamin K cycle, overview); physiological function (vitamin K dependent oxidative protection is independent of VKOR inhibition by warfarin and GGCX inhibition by 2-chloro-vitamin K1, which indicates that vitamin K plays potential physiological roles outside of the realm of carboxylation. The hVKORL1 turnover rate for vitamin K 2,3-epoxide reductase activity is significantly slower than for hVKOR, EC 1.1.4.1. the physiological role for VKORL1 reduction of vitamin K 2,3-epoxide is minimal)
Localisation: endoplasmic reticulum membrane (integral membrane protein)
Source tissue: HEK-293T cell
Cloning: the VKOR-like gene that encodes hVKORL1 that is found on chromosome 7, sequence comparisons
Names used: non-VKOR; vitamin K epoxide reductase-like1; VKOR-like1; VKORL1

Tie, J.K.; Jin, D.Y.; Tie, K.; Stafford, D.W. Evaluation of warfarin resistance using TALENs-mediated vitamin K epoxide reductase knockout HEK293 cells (2013), J. Thromb. Haemost., 11, 1556-1564.
Organisms: Homo sapiens
Natural substrates and products: 2-methyl-3-phytyl-1,4-naphthoquinone + oxidized dithiothreitol + H2O -> 2,3-epoxy-2,3-dihydro-2-methyl-3-phytyl-1,4-naphthoquinone + 1,4-dithiothreitol
Inhibitors (-): evaluation of warfarin resistance using TALENs-mediated vitamin K epoxide reductase knockout HEK293 cells, overview
Function: conserved loop cysteines in VKOR are not required for active site regeneration after each cycle of oxidation. Missense mutations identified in the VKOR coding region, especially hotspot mutation at position 139, lead to a VKOR molecule more resistant to warfarin inhibition, thus requiring higher therapeutic warfarin doses
Source tissue: HEK-293 cell
Variants: L128R (the naturally occuring mutant shows significantly increased warfarin resistance, but its enzyme activity is 2fold higher compared to wild-type VKOR); knockout of endogenous VKOR activity, i.e. VKOR and VKORC1L1 enzymes, in HEK-293 cells by transcription activator-like effector nucleases (TALENs)-mediated genome editing, overview; the W59R mutant has lower activity but higher warfarin resistance than the W59L mutant, warfarin resistance evaluation of the naturally occurring VKOR mutants, overview; W59L (the naturally occuring mutant shows significantly increased warfarin resistance, but its enzyme activity is 2fold higher compared to wild-type VKOR); W59R (the naturally occuring mutant shows significantly increased warfarin resistance, but its enzyme activity is similar to wild-type VKOR)
Names used: vitamin K epoxide reductase; VKOR; VKORC1L1